CACTIN (chromosome 19 open reading frame 29)
Signalling relations curated in SPIKE. Organism: Homo sapiens.

Interacts with: LST1 (Y2H) [PMID 17145710]; RNPS1 (IP) [PMID 17353931]